# 15,16-Dihydrobiliverdin
KEGG compound C11630
Also called: 15,16-Dihydrobiliverdin IXalpha; 15,16-Dihydrobiliverdin ixa

Properties:
  Formula: C33H36N4O6
  Exact mass: 584.2635
  Mol weight: 584.66

Reactions:
  Biliverdin + Reduced ferredoxin <=> 15,16-Dihydrobiliverdin + Oxidized ferredoxin (R05818, EC 1.3.7.2)
  15,16-Dihydrobiliverdin + Reduced ferredoxin <=> (3Z)-Phycoerythrobilin + Oxidized ferredoxin (R05819, EC 1.3.7.3)

Pathways:
  Porphyrin metabolism (map00860)
  Biosynthesis of secondary metabolites (map01110)

Cross-references:
  CAS: 137429-14-2
  PubChem: 13795
  ChEBI: 16790 181358
  PDB-CCD: DBV[PDBj]
  NIKKAJI: J2.775.653K
